MNXR164788: glutamate--cysteine ligase

Reaction: L-alanine (MNXM1105732) + ATP (MNXM3) + L-glutamate (MNXM741173) = gamma-L-glutamyl-D-alanine (MNXM1105816) + H(+) (MNXM1) + ADP (MNXM40333) + phosphate (MNXM9)
Mass and charge balanced.
Compounds:
- L-alanine (MNXM1105732; chebi:57972), C3H7NO2, charge 0, SMILES C[C@H]([NH3+])C(=O)[O-]
- ATP (MNXM3; chebi:30616), C10H12N5O13P3, charge -4, SMILES NC1=NC=NC2=C1N=CN2[C@@H]1O[C@H](COP(=O)([O-])OP(=O)([O-])OP(=O)([O-])[O-])[C@@H](O)[C@H]1O
- L-glutamate (MNXM741173; chebi:29985), C5H8NO4, charge -1, SMILES [NH3+][C@@H](CCC(=O)[O-])C(=O)[O-]
- gamma-L-glutamyl-D-alanine (MNXM1105816; chebi:57915), C8H13N2O5, charge -1, SMILES C[C@@H](NC(=O)CC[C@H]([NH3+])C(=O)[O-])C(=O)[O-]
- H(+) (MNXM1; mnx:PROTON), H, charge 1, SMILES [H+]
- ADP (MNXM40333; chebi:456216), C10H12N5O10P2, charge -3, SMILES NC1=NC=NC2=C1N=CN2[C@@H]1O[C@H](COP(=O)([O-])OP(=O)([O-])[O-])[C@@H](O)[C@H]1O
- phosphate (MNXM9; chebi:43474), HO4P, charge -2, SMILES [H]OP(=O)([O-])[O-]
EC numbers: 6.3.2.2 (glutamate--cysteine ligase)

The same reaction in each source database:
- MetaCyc RXN-20406: L-glutamate + L-alanine + ATP => gamma-L-glutamyl-D-alanine + ADP + phosphate + H+
